Curated chemical-gene interactions, Comparative Toxicogenomics Database (part 1 of 9)
Organism: Homo sapiens

The compound results in decreased expression of mRNA:
- CCL20, CXCL8, DEFB4A, IL1B, TLR2, TLR4, TNF (PMID 22385246)

The compound binds to protein:
- CYP3A4 (PMID 18206979)
- GSTM1 (PMID 22085405)
- GSTZ1 (PMID 11327815)
- MMP9 (PMID 17015178)

The compound results in increased expression of protein:
- BAX, TP53 (PMID 10897038)
- TERT (PMID 30851366)

The compound analog results in decreased activity of protein:
- CFTR (PMID 15657297)
- GSTP1 (PMID 13679171)

The compound results in decreased activity of protein:
- GSR (PMID 24038001)
- TPO (PMID 25595679)

The compound results in decreased secretion of protein:
- MMP2, MMP9 (PMID 15147517)

The compound results in increased glutathionylation of protein:
- RELA (PMID 20116392)
- TP53 (PMID 17555331)

The compound results in increased glutathionylation of protein modified form:
- AKR1B1 (PMID 19061876)

The compound results in increased reduction of protein modified form:
- AKR1B1 (PMID 19061876)

The compound affects the folding of protein:
- AS3MT (PMID 22955273)

The compound results in increased activity of protein:
- F3 (PMID 17726162)

The compound affects the expression of mRNA:
- HMOX1 (PMID 8743975)

The compound analog results in increased expression of mRNA:
- PPARGC1A (PMID 23056435)

The compound results in decreased expression of:
- SP1 (PMID 18556457)

Interactions in context:
- the compound inhibits the reaction [Doxorubicin results in increased expression of ABCB1 mRNA] (PMID 35478211)
- the compound inhibits the reaction [Ethanol results in increased expression of ABCB1 mRNA] (PMID 35478211)
- the compound inhibits the reaction [Hydrogen Peroxide affects the expression of ABCB1 mRNA] (PMID 35478211)
- the compound inhibits the reaction [titanium dioxide results in increased expression of ABCB1 mRNA] (PMID 33766574)
- ABCC1 protein affects the export of the compound (PMID 15498506)
- ABCC1 protein affects the reaction [chrysin results in increased transport of the compound] (PMID 21856323)
- ABCC1 protein affects the transport of [arsenite co-treated with the compound] (PMID 15161912)
- ABCC1 protein affects the transport of the compound (PMID 11278867)
- ABCC1 protein affects the transport of the compound analog (PMID 20584751)
- ABCC1 protein results in increased export of the compound (PMID 12504668)
- ABCC1 protein results in increased uptake of the compound (PMID 12485947)
- Apigenin promotes the reaction [ABCC1 protein results in increased uptake of the compound] (PMID 12485947)
- buthionine sulfoximine ethyl ester promotes the reaction [ABCC1 protein results in increased export of the compound] (PMID 12504668)
- [Buthionine Sulfoximine results in decreased abundance of the compound] inhibits the reaction [ABCC1 results in decreased susceptibility to arsenite] (PMID 21918036)
- [Buthionine Sulfoximine results in decreased abundance of the compound] inhibits the reaction [ABCC1 results in decreased susceptibility to monomethylarsonous acid analog] (PMID 21918036)
- estradiol-17 beta-glucuronide inhibits the reaction [the compound promotes the reaction [ABCC1 results in increased transport of methylarsine analog]] (PMID 21918036)
- GCLC protein inhibits the reaction [buthionine sulfoximine ethyl ester promotes the reaction [ABCC1 protein results in increased export of the compound]] (PMID 12504668)
- Genistein promotes the reaction [ABCC1 protein results in increased uptake of the compound] (PMID 12485947)
- the compound affects the reaction [ABCC1 protein results in increased secretion of Antimony Potassium Tartrate] (PMID 12018890)
- the compound affects the reaction [ABCC1 protein results in increased secretion of Arsenic Trioxide] (PMID 12018890)
- [the compound binds to 10-nitro-oleic acid] promotes the reaction [ABCC1 protein results in increased export of 10-nitro-oleic acid metabolite] (PMID 29158255)
- the compound binds to and affects the folding of and affects the activity of ABCC1 protein (PMID 15579473)
- [the compound co-treated with Apigenin] affects the reaction [ABCC1 protein results in increased uptake of estradiol-17 beta-glucuronide] (PMID 11306701)
- [the compound co-treated with naringenin] inhibits the reaction [ABCC1 protein results in increased uptake of estradiol-17 beta-glucuronide] (PMID 11306701)
- the compound Disulfide inhibits the reaction [the compound promotes the reaction [ABCC1 results in increased transport of methylarsine analog]] (PMID 21918036)
- the compound inhibits the reaction [titanium dioxide results in increased expression of ABCC1 mRNA] (PMID 33766574)
- the compound promotes the reaction [ABCC1 protein affects the export of 4-Nitroquinoline-1-oxide analog] (PMID 15766272)
- the compound promotes the reaction [ABCC1 protein affects the transport of Bilirubin] (PMID 15245331)
- the compound promotes the reaction [ABCC1 results in increased transport of methylarsine analog] (PMID 21918036)
- the compound promotes the reaction [Apigenin inhibits the reaction [ABCC1 protein results in increased uptake of Leukotriene C4]] (PMID 11306701)
- the compound promotes the reaction [Genistein affects the reaction [ABCC1 protein results in increased uptake of Leukotriene C4]] (PMID 11306701)
- the compound promotes the reaction [naringenin affects the reaction [ABCC1 protein results in increased uptake of Leukotriene C4]] (PMID 11306701)
- the compound promotes the reaction [naringenin results in increased activity of ABCC1 protein] (PMID 11306701)
- the compound results in increased stability of and results in decreased degradation of and affects the localization of ABCC1 protein mutant form (PMID 15581632)
- naringenin promotes the reaction [ABCC1 protein results in increased uptake of the compound] (PMID 12485947)
- PAK 104P promotes the reaction [ABCC1 protein affects the export of the compound] (PMID 15498506)
- Quercetin promotes the reaction [ABCC1 protein results in increased uptake of the compound] (PMID 12485947)
- Verapamil promotes the reaction [ABCC1 protein affects the export of the compound] (PMID 15498506)
- Verapamil promotes the reaction [ABCC1 protein affects the transport of the compound] (PMID 11278867)
- Verapamil promotes the reaction [ABCC1 protein results in increased uptake of the compound] (PMID 12485947)
- Vincristine inhibits the reaction [the compound promotes the reaction [ABCC1 results in increased transport of methylarsine analog]] (PMID 21918036)
- ABCC2 protein affects the transport of [5-chloromethylfluorescein co-treated with the compound] (PMID 16049127)
- ABCC2 protein affects the transport of the compound analog (PMID 20584751)
- the compound promotes the reaction [ABCC2 protein affects the export of phenethyl isothiocyanate] (PMID 16002050)
- ABCC3 protein affects the reaction [chrysin results in increased transport of the compound] (PMID 21856323)
- the compound promotes the reaction [ABCC3 protein affects the transport of calcein AM] (PMID 15210835)
- ABCC4 protein affects the transport of the compound analog (PMID 20584751)
- ABCC4 protein results in increased export of [2,6-dibromobenzoquinone binds to the compound] (PMID 28885828)
- ABCC4 protein results in increased export of [2,6-dichloro-(1,4)benzoquinone binds to the compound] (PMID 28885828)
- the compound promotes the reaction [ABCC4 protein affects the transport of calcein AM] (PMID 15210835)
- ABCC5 protein affects the reaction [chrysin results in increased transport of the compound] (PMID 21856323)
- ABCC5 protein affects the transport of the compound analog (PMID 20584751)
- the compound promotes the reaction [ABCC6 protein affects the transport of calcein AM] (PMID 15210835)
- 2',5'-dihydroxychalcone promotes the reaction [ABCG2 protein results in increased export of the compound] (PMID 20332504)
- ABCG2 protein results in increased export of the compound (PMID 20332504)
- Methotrexate inhibits the reaction [ABCG2 protein results in increased export of the compound] (PMID 20332504)
- the compound inhibits the reaction [ADH5 protein results in increased reduction of S-Nitrosoglutathione] (PMID 19428350)
- AGT protein modified form results in increased chemical synthesis of [4-oxo-2-nonenal binds to the compound] (PMID 31144504)
- AIFM1 protein inhibits the reaction [arsenic acid results in decreased reduction of the compound] (PMID 15316071)
- AIFM1 protein inhibits the reaction [Nitroprusside results in decreased reduction of the compound] (PMID 15316071)
- AIFM1 protein inhibits the reaction [Paraquat results in decreased reduction of the compound] (PMID 15316071)
- AIFM1 protein inhibits the reaction [S-Nitroso-N-Acetylpenicillamine results in decreased reduction of the compound] (PMID 15316071)
- AKR1B1 protein binds to the compound (PMID 11306073)
- AKR7A2 protein inhibits the reaction [Vitamin K 3 results in decreased abundance of the compound] (PMID 22001351)
- the compound inhibits the reaction [Curcumin inhibits the reaction [TNF protein results in increased phosphorylation of and results in increased activity of AKT1 protein]] (PMID 17640567)
- the compound inhibits the reaction [Pyocyanine results in increased phosphorylation of AKT1 protein] (PMID 24015256)
- [4,4'-diphenylmethane diisocyanate co-treated with the compound] binds to and results in increased metabolism of ALB protein (PMID 23791970)
- the compound promotes the reaction [AS3MT protein binds to and results in increased methylation of arsenite] (PMID 25349987)
- the compound promotes the reaction [AS3MT protein binds to S-Adenosylmethionine] (PMID 22955273, 25349987)
- the compound promotes the reaction [[AS3MT protein polymorphism results in increased metabolism of arsenite] which results in increased chemical synthesis of dimethylarsinous acid] (PMID 22868225)
- the compound promotes the reaction [AS3MT protein results in increased chemical synthesis of dimethylarsinous acid] (PMID 22955273)
- the compound promotes the reaction [AS3MT protein results in increased chemical synthesis of methylarsonite] (PMID 22955273)
- the compound promotes the reaction [AS3MT protein results in increased methylation of arsenite] (PMID 22955273)
- the compound results in increased reduction of and affects the folding of AS3MT protein (PMID 25349987)
- the compound inhibits the reaction [1,1-bis(3'-indolyl)-1-(4-hydroxyphenyl)methane results in increased expression of ATF4 protein] (PMID 24515801)
- the compound inhibits the reaction [Camptothecin results in increased expression of ATF4 protein] (PMID 30266318)
- the compound inhibits the reaction [NR4A1 protein affects the cleavage of ATF4 protein] (PMID 24515801)
- the compound inhibits the reaction [Apigenin results in increased expression of ATG7 protein] (PMID 29247770)
- ATP7B gene mutant form results in decreased abundance of the compound (PMID 24368744)
- Penicillamine inhibits the reaction [ATP7B gene mutant form results in decreased abundance of the compound] (PMID 24368744)
- Zinc Sulfate inhibits the reaction [ATP7B gene mutant form results in decreased abundance of the compound] (PMID 24368744)
- the compound inhibits the reaction [3-oxo-29-noroleana-1,9(11),12-trien-2,20-dicarbonitrile results in increased expression of BAX protein] (PMID 24036456)
- the compound inhibits the reaction [Ivermectin results in increased expression of BAX protein] (PMID 34904774)
- [[Gold results in decreased abundance of the compound] which results in increased abundance of Hydrogen Peroxide] which affects the localization of BAX protein (PMID 21621595)
- the compound inhibits the reaction [3-oxo-29-noroleana-1,9(11),12-trien-2,20-dicarbonitrile results in decreased expression of BCL2 protein] (PMID 24036456)
- the compound inhibits the reaction [Curcumin inhibits the reaction [TNF protein results in increased expression of BCL2 protein]] (PMID 17640567)
- the compound inhibits the reaction [Ivermectin results in decreased expression of BCL2 protein] (PMID 34904774)
- the compound inhibits the reaction [Curcumin inhibits the reaction [TNF protein results in increased expression of BCL2L1 protein]] (PMID 17640567)
- [[BGN mRNA alternative form binds to OTUB1 protein] which binds to and results in decreased ubiquitination of and results in increased stability of SLC7A11 protein] which results in increased chemical synthesis of the compound (PMID 35234341)
- the compound inhibits the reaction [Curcumin inhibits the reaction [TNF protein results in increased expression of BIRC2 protein]] (PMID 17640567)
- the compound inhibits the reaction [Thimerosal results in decreased expression of BIRC3 protein] (PMID 12140745)
- BMI1 protein results in increased abundance of the compound (PMID 21445297)
- the compound inhibits the reaction [2'-benzoyloxycinnamaldehyde results in increased activity of CASP3 protein] (PMID 14660655)
- the compound inhibits the reaction [3-oxo-29-noroleana-1,9(11),12-trien-2,20-dicarbonitrile results in increased cleavage of CASP3 protein] (PMID 24036456)
- the compound inhibits the reaction [aristolochic acid I results in increased activity of CASP3 protein] (PMID 21300145)
- the compound inhibits the reaction [Curcumin results in increased activity of CASP3 protein] (PMID 17640567)
- the compound inhibits the reaction [Diquat results in increased cleavage of CASP3 protein] (PMID 38128689)
- the compound inhibits the reaction [Thimerosal results in increased activity of CASP3 protein] (PMID 12140745)
- [[Gold results in decreased abundance of the compound] which results in increased abundance of Hydrogen Peroxide] which results in increased activity of CASP3 protein (PMID 21621595)
- the compound inhibits the reaction [1,1-bis(3'-indolyl)-1-(4-hydroxyphenyl)methane results in increased cleavage of CASP7 protein] (PMID 24515801)
- the compound inhibits the reaction [NR4A1 protein affects the cleavage of CASP7 protein] (PMID 24515801)
- the compound inhibits the reaction [1,1-bis(3'-indolyl)-1-(4-hydroxyphenyl)methane results in increased cleavage of CASP8 protein] (PMID 24515801)
- the compound inhibits the reaction [NR4A1 protein affects the cleavage of CASP8 protein] (PMID 24515801)
- the compound affects the reaction [SOD2 protein affects the activity of CASP9 protein] (PMID 18594523)
- the compound inhibits the reaction [Thimerosal results in increased activity of CASP9 protein] (PMID 12140745)
- the compound inhibits the reaction [[Particulate Matter analog co-treated with Dermatophagoides pteronyssinus antigen p 1] results in increased secretion of CCL2 protein] (PMID 10919993)
- the compound inhibits the reaction [[Vehicle Emissions analog co-treated with Dermatophagoides pteronyssinus antigen p 1] results in increased secretion of CCL2 protein] (PMID 10919993)
- the compound inhibits the reaction [Dermatophagoides pteronyssinus antigen p 1 results in increased secretion of CCL5 protein] (PMID 10919993)
- the compound inhibits the reaction [[Particulate Matter analog co-treated with Dermatophagoides pteronyssinus antigen p 1] results in increased secretion of CCL5 protein] (PMID 10919993)
- the compound inhibits the reaction [Particulate Matter analog results in increased secretion of CCL5 protein] (PMID 10919993)
- the compound inhibits the reaction [[Vehicle Emissions analog co-treated with Dermatophagoides pteronyssinus antigen p 1] results in increased secretion of CCL5 protein] (PMID 10919993)
- the compound inhibits the reaction [Vehicle Emissions analog results in increased secretion of CCL5 protein] (PMID 10919993)
- the compound inhibits the reaction [rubimaillin results in decreased expression of CCNA2 protein] (PMID 35007525)
- the compound inhibits the reaction [Curcumin inhibits the reaction [TNF protein results in increased expression of CCND1 protein]] (PMID 17640567)
- the compound inhibits the reaction [[CD40LG protein co-treated with IL4 protein] results in increased abundance of Reactive Oxygen Species] (PMID 27634759)
- the compound inhibits the reaction [[CD40LG protein co-treated with IL4 protein] results in increased expression of TP53 protein] (PMID 27634759)
- the compound inhibits the reaction [Dinitrochlorobenzene results in increased expression of CD86 protein] (PMID 20457211)
- the compound inhibits the reaction [Ethylmercuric Chloride results in increased expression of CD86 protein] (PMID 20457211)
- the compound inhibits the reaction [Thimerosal results in increased expression of CD86 protein] (PMID 20457211)
- [CDC25B protein co-treated with GLRX protein co-treated with GSR protein co-treated with the compound] results in increased reduction of sodium arsenate (PMID 20025242)
- [CDC25C protein co-treated with GLRX protein co-treated with GSR protein co-treated with the compound] results in increased reduction of sodium arsenate (PMID 20025242)
- the compound inhibits the reaction [rubimaillin results in decreased expression of CDK2 protein] (PMID 35007525)
- the compound inhibits the reaction [Doxorubicin results in increased expression of CDKN1A protein] (PMID 22927544)
- [Bicarbonates co-treated with the compound co-treated with Ascorbic Acid] results in increased activity of CFTR protein (PMID 32374624)
- Dithiothreitol inhibits the reaction [the compound results in decreased activity of CFTR protein] (PMID 15657297)
- Ethylmaleimide inhibits the reaction [the compound results in decreased activity of CFTR protein] (PMID 15657297)
- [the compound co-treated with Diamide] results in decreased activity of CFTR protein (PMID 15857825)
- the compound inhibits the reaction [Mercuric Chloride inhibits the reaction [CNTF protein results in increased phosphorylation of STAT1 protein]] (PMID 16896058)
- the compound inhibits the reaction [Mercuric Chloride inhibits the reaction [CNTF protein results in increased phosphorylation of STAT3 protein]] (PMID 16896058)
- Benzo(a)pyrene promotes the reaction [CXCL8 protein results in decreased abundance of the compound] (PMID 28238931)
- CXCL8 protein results in decreased abundance of the compound (PMID 28238931)
- the compound analog inhibits the reaction [Ozone results in increased expression of CXCL8 protein] (PMID 15379216)
- the compound inhibits the reaction [acetylleucyl-leucyl-norleucinal results in increased expression of CXCL8 mRNA] (PMID 12208513)
- the compound inhibits the reaction [benzyloxycarbonylleucyl-leucyl-leucine aldehyde results in increased expression of CXCL8 mRNA] (PMID 12208513)
- the compound inhibits the reaction [Dinitrochlorobenzene results in increased secretion of CXCL8 protein] (PMID 20457211)
- the compound inhibits the reaction [Ethylmercuric Chloride results in increased secretion of CXCL8 protein] (PMID 20457211)
- the compound inhibits the reaction [lactacystin results in increased expression of CXCL8 mRNA] (PMID 12208513)
- the compound inhibits the reaction [MG 262 results in increased expression of CXCL8 mRNA] (PMID 12208513)
- the compound inhibits the reaction [[Particulate Matter analog co-treated with Dermatophagoides pteronyssinus antigen p 1] results in increased secretion of CXCL8 protein] (PMID 10919993)
- the compound inhibits the reaction [Particulate Matter analog results in increased secretion of CXCL8 protein] (PMID 10919993)
- the compound inhibits the reaction [Thimerosal results in increased secretion of CXCL8 protein] (PMID 20457211)
- the compound inhibits the reaction [[Vehicle Emissions analog co-treated with Dermatophagoides pteronyssinus antigen p 1] results in increased secretion of CXCL8 protein] (PMID 10919993)
- the compound inhibits the reaction [Vehicle Emissions analog results in increased secretion of CXCL8 protein] (PMID 10919993)
- [[Gold results in decreased abundance of the compound] which results in increased abundance of Hydrogen Peroxide] which affects the localization of CYCS protein (PMID 21621595)
- [CYP1A1 protein co-treated with GSTP1 protein co-treated with the compound] results in increased abundance of 2'-(glutathion-S-yl)-deschlorodiclofenac (PMID 24246759)
- [CYP1A1 protein results in increased susceptibility to bisphenol AF] which results in increased abundance of the compound (PMID 35395335)
- [CYP1A2 protein co-treated with GSTP1 protein co-treated with the compound] results in increased abundance of 2'-(glutathion-S-yl)-deschlorodiclofenac (PMID 24246759)
- [CYP1A2 protein co-treated with NADP co-treated with the compound] results in increased glutathionylation of and results in increased activity of 7-methoxy-N-((6-(3-methylisothiazol-5-yl)-(1,2,4)triazolo(4,3-b)pyridazin-3-yl)methyl)-1,5-naphthyridin-4-amine (PMID 20825217)
- [CYP1A2 protein results in increased metabolism of chelidonine] which results in increased abundance of the compound analog (PMID 31102647)
- [CYP1A2 protein results in increased metabolism of notopterol] promotes the reaction [the compound binds to notopterol] (PMID 32198085)
- the compound inhibits the reaction [myristicin results in decreased activity of CYP1A2 protein] (PMID 26091900)
- CYP1B1 protein affects the metabolism of [2-hydroxyestradiol co-treated with the compound] (PMID 14679015)
- CYP1B1 protein affects the metabolism of [4-hydroxyestradiol co-treated with the compound] (PMID 14679015)
- [CYP1B1 protein co-treated with GSTP1 protein co-treated with the compound] results in increased abundance of 2'-(glutathion-S-yl)-deschlorodiclofenac (PMID 24246759)
- [CYP2A6 protein co-treated with GSTP1 protein co-treated with the compound] results in increased abundance of 2'-(glutathion-S-yl)-deschlorodiclofenac (PMID 24246759)
- [CYP2B6 protein co-treated with GSTP1 protein co-treated with the compound] results in increased abundance of 2'-(glutathion-S-yl)-deschlorodiclofenac (PMID 24246759)
- [CYP2B6 protein co-treated with GSTP1 protein co-treated with the compound] results in increased abundance of 5-hydroxydiclofenac (PMID 24246759)
- [CYP2B6 protein results in increased metabolism of notopterol] promotes the reaction [the compound binds to notopterol] (PMID 32198085)
- [CYP2C18 protein co-treated with GSTP1 protein co-treated with the compound] results in increased abundance of 2'-(glutathion-S-yl)-deschlorodiclofenac (PMID 24246759)
- [CYP2C18 protein co-treated with GSTP1 protein co-treated with the compound] results in increased abundance of 5-hydroxydiclofenac (PMID 24246759)
- [CYP2C19 protein co-treated with GSTP1 protein co-treated with the compound] results in increased abundance of 2'-(glutathion-S-yl)-deschlorodiclofenac (PMID 24246759)
- [CYP2C19 protein co-treated with GSTP1 protein co-treated with the compound] results in increased abundance of 5-hydroxydiclofenac (PMID 24246759)
- [CYP2C19 protein results in increased metabolism of chelidonine] which results in increased abundance of the compound analog (PMID 31102647)
- [CYP2C19 protein results in increased metabolism of notopterol] promotes the reaction [the compound binds to notopterol] (PMID 32198085)
- [CYP2C8 protein co-treated with GSTP1 protein co-treated with the compound] results in increased abundance of 2'-(glutathion-S-yl)-deschlorodiclofenac (PMID 24246759)
- [CYP2C9 protein co-treated with GSTP1 protein co-treated with the compound] results in increased abundance of 2'-(glutathion-S-yl)-deschlorodiclofenac (PMID 24246759)
- [CYP2C9 protein co-treated with GSTP1 protein co-treated with the compound] results in increased abundance of 4'-hydroxydiclofenac (PMID 24246759)
- [CYP2C9 protein co-treated with GSTP1 protein co-treated with the compound] results in increased hydroxylation of Diclofenac (PMID 24246759)
- [[CYP2C9 protein co-treated with GSTP1 protein co-treated with the compound] results in increased hydroxylation of Diclofenac] which results in increased abundance of 4'-hydroxydiclofenac (PMID 24246759)
- [CYP2C9 protein co-treated with GSTP1 protein co-treated with the compound] results in increased metabolism of Diclofenac (PMID 24246759)
- [CYP2C9 protein results in increased metabolism of notopterol] promotes the reaction [the compound binds to notopterol] (PMID 32198085)
- the compound affects the reaction [CYP2C9 protein results in increased hydroxylation of bromfenac] (PMID 31815452)
- Sulfaphenazole inhibits the reaction [[CYP2C9 protein co-treated with GSTP1 protein co-treated with the compound] results in increased abundance of 4'-hydroxydiclofenac] (PMID 24246759)
- [CYP2D6 protein co-treated with GSTP1 protein co-treated with the compound] results in increased abundance of 2'-(glutathion-S-yl)-deschlorodiclofenac (PMID 24246759)
- [CYP2D6 protein co-treated with GSTP1 protein co-treated with the compound] results in increased abundance of 4'-hydroxydiclofenac (PMID 24246759)
- [CYP2D6 protein co-treated with GSTP1 protein co-treated with the compound] results in increased abundance of 5-hydroxydiclofenac (PMID 24246759)
- [CYP2D6 protein co-treated with GSTP1 protein co-treated with the compound] results in increased hydroxylation of Diclofenac (PMID 24246759)
- [[CYP2D6 protein co-treated with GSTP1 protein co-treated with the compound] results in increased hydroxylation of Diclofenac] which results in increased abundance of 4'-hydroxydiclofenac (PMID 24246759)
- [CYP2D6 protein co-treated with NADP co-treated with the compound] results in increased glutathionylation of and results in increased activity of 7-methoxy-N-((6-(3-methylisothiazol-5-yl)-(1,2,4)triazolo(4,3-b)pyridazin-3-yl)methyl)-1,5-naphthyridin-4-amine (PMID 20825217)
- [CYP2D6 protein results in increased metabolism of chelidonine] which results in increased abundance of the compound analog (PMID 31102647)
- [CYP2D6 protein results in increased metabolism of notopterol] promotes the reaction [the compound binds to notopterol] (PMID 32198085)
- the compound inhibits the reaction [notopterol results in decreased activity of CYP2D6 protein] (PMID 32198085)
- [CYP2E1 protein co-treated with GSTP1 protein co-treated with the compound] results in increased abundance of 2'-(glutathion-S-yl)-deschlorodiclofenac (PMID 24246759)
- [CYP2E1 protein results in increased metabolism of Ethanol] which results in decreased abundance of the compound (PMID 10573527)
- [CYP2E1 protein results in increased metabolism of notopterol] promotes the reaction [the compound binds to notopterol] (PMID 32198085)
- the compound inhibits the reaction [CYP2E1 protein results in increased susceptibility to Styrene] (PMID 16872732)
- [CYP2J2 protein co-treated with GSTP1 protein co-treated with the compound] results in increased abundance of 2'-(glutathion-S-yl)-deschlorodiclofenac (PMID 24246759)
- Acetylcysteine inhibits the reaction [[CYP3A4 protein co-treated with neferine] results in decreased abundance of the compound] (PMID 25451576)
- Buthionine Sulfoximine promotes the reaction [[CYP3A4 protein co-treated with neferine] results in decreased abundance of the compound] (PMID 25451576)
- [CYP3A4 protein co-treated with Buthionine Sulfoximine] results in decreased abundance of the compound (PMID 25451576)
- [CYP3A4 protein co-treated with GSTP1 protein co-treated with the compound] results in increased abundance of 2'-(glutathion-S-yl)-deschlorodiclofenac (PMID 24246759)
- [CYP3A4 protein co-treated with GSTP1 protein co-treated with the compound] results in increased abundance of 5-hydroxydiclofenac (PMID 24246759)
- [CYP3A4 protein co-treated with GSTP1 protein co-treated with the compound] results in increased abundance of Diclofenac (PMID 24246759)
- [CYP3A4 protein co-treated with GSTP1 protein co-treated with the compound] results in increased hydroxylation of Diclofenac (PMID 24246759)
- [[CYP3A4 protein co-treated with GSTP1 protein co-treated with the compound] results in increased hydroxylation of Diclofenac] which results in increased abundance of 5-hydroxydiclofenac (PMID 24246759)

Compound: Glutathione (MeSH D005978)
